Pathway: L-tryptophan biosynthesis
Organism: Polynucleobacter necessarius subsp. necessarius (strain STIR1)

Class: Amino-acid biosynthesis

Sub-pathway: L-tryptophan from chorismate
Step 2 of 5: Anthranilate phosphoribosyltransferase, gene trpD (Pnec_0160), UniProt B1XSZ2, EC 2.4.2.18
  N-(5-phospho-beta-D-ribosyl)anthranilate + diphosphate = 5-phospho-alpha-D-ribose 1-diphosphate + anthranilate [RHEA:11768]
  Cofactors: Mg(2+)
  Evidence for the pathway: by sequence model
Step 4 of 5: Indole-3-glycerol phosphate synthase, gene trpC (Pnec_0159), UniProt B1XSZ1, EC 4.1.1.48
  1-(2-carboxyphenylamino)-1-deoxy-D-ribulose 5-phosphate + H(+) = (1S,2R)-1-C-(indol-3-yl)glycerol 3-phosphate + CO2 + H2O [RHEA:23476]
  Evidence for the pathway: by sequence model
Step 5 of 5: Tryptophan synthase alpha chain, gene trpA (Pnec_1048), UniProt B1XV46, EC 4.2.1.20
  (1S,2R)-1-C-(indol-3-yl)glycerol 3-phosphate + L-serine = D-glyceraldehyde 3-phosphate + L-tryptophan + H2O [RHEA:10532]
  Evidence for the pathway: by sequence model
